Relations of Homo sapiens RB1CC1 in PhosphoSitePlus, through Pathway Commons

RB1CC1 has its phosphorylation controlled by ULK1 [PMID 23186163, 26118643, 27251275].
RB1CC1 has its state changed by ULK1 [PMID 10995454, 19211835, 19225150, 19225151, 23186163, 26118643 and 1 more].